EC 4.2.3.156: hydroxysqualene synthase

Reaction catalysed:
- presqualene diphosphate + H2O = hydroxysqualene + diphosphate
Comments:
- This enzyme, isolated from the bacteria Rhodopseudomonas palustris and Zymomonas mobilis, participates, along with EC 2.5.1.103 and EC 1.17.18.1, in the conversion of all-trans-farnesyl diphosphate to squalene.
- Eukaryotes achieve the same goal in a single step, catalyzed by EC 2.5.1.21.
Class: Lyases (EC 4.-.-.-) > Carbon-oxygen lyases (EC 4.2.-.-) > Acting on phosphates (EC 4.2.3.-)
Rhea reactions: presqualene diphosphate + H2O = hydroxysqualene + diphosphate (RHEA:47984)
Pathways recorded on its proteins:
- Secondary metabolite biosynthesis; hopanoid biosynthesis (3)

Swiss-Prot proteins (3 in 3 organisms):
- Rhodopseudomonas palustris (strain ATCC BAA-98 / CGA009): hpnC (Q6N3F1)
- Sinorhizobium fredii (strain NBRC 101917 / NGR234): NGR_a00430 (P55351)
- Zymomonas mobilis subsp. mobilis (strain ATCC 31821 / ZM4 / CP4): hpnC (Q5NP67)
